Alteration in Ubiquitin-Proteasome System (UPS) in response to MG132 (A), methylmercury (MeHg, B), and cadmium (Cd, C) in MEF cells
A System-Based Comparison of Gene Expression Reveals Alterations in Oxidative Stress, Disruption of Ubiquitin-Proteasome System and Altered Cell Cycle Regulation after Exposure to Cadmium and Methylmercury in Mouse Embryonic Fibroblast. Xiaozhong Yu, et al. Toxicol Sci. 2010 Apr;114(2):356-377. PMC2840217, F8

Alteration in Ubiquitin-Proteasome System (UPS) in response to MG132 (A), methylmercury (MeHg, B), and cadmium (Cd, C) in MEF cells. A knowledge-based UPS pathway was built in GenMAPP program. Differential gene expression was based on treatment versus control expression change (1.5-fold and p ≤ 0.05, t-test). Red or green indicates a significant upregulated or downregulated level of expression after treatment. Gray indicates that the selection criteria were not met, but the gene is presented on the array. White boxes indicate that the gene was not present on the chip. The comparison of the UPS pathway mapping among metals (Cd and MeHg) and proteasome inhibitor MG132 revealed both common and unique targets on the UPS in the MEF. Cd, MeHg, and MG132 treatment in MEF cell induced significant upregulation of proteasome regulatory complex 19s (PA700) and deubiquitination gene Uchl1 and significant downregulation of ubiquitin-conjugating enzyme Ube2C, 2700084L22Rik.

Candidate Homo sapiens genes, from OCR of the figure and alias matching: PAM, AR, PSCA
